MNXR200502: reaction in the MetaNetX namespace

Reaction: (1R,5S,6S)-2-succinyl-5-enolpyruvyl-6-hydroxycyclohex-2-ene-1-carboxylate = 5-enolpyruvoyl-6-hydroxy-2-succinyl-cyclohex-3-ene-1-carboxylate
Mass and charge balanced.
Compounds:
- (1R,5S,6S)-2-succinyl-5-enolpyruvyl-6-hydroxycyclohex-2-ene-1-carboxylate (MNXM1560139; metacycM:CPD-26609), C14H13O9, charge -3, SMILES C=C(O[C@H]1CC=C(C(=O)CCC(=O)[O-])[C@@H](C(=O)[O-])[C@@H]1O)C(=O)[O-]
- 5-enolpyruvoyl-6-hydroxy-2-succinyl-cyclohex-3-ene-1-carboxylate (MNXM730931; chebi:58818), C14H13O9, charge -3, SMILES C=C(O[C@H]1C=C[C@H](C(=O)CCC(=O)[O-])[C@@H](C(=O)[O-])[C@@H]1O)C(=O)[O-]

The same reaction in each source database:
- MetaCyc RXN-24046: (1R,2S,5S,6S)-2-succinyl-5-enolpyruvyl-6-hydroxycyclohex-3-ene-1-carboxylate => (1R,5S,6S)-2-succinyl-5-enolpyruvyl-6-hydroxycyclohex-2-ene-1-carboxylate
